# Ferric citrate (USAN)
KEGG drug D10705
Also called: Ferric citrate hydrate; Auryxia (TN)

Properties
* Formula: C6H5O7. Fe. nH2O

Efficacy
* Anti-anemic, Antihyperphosphatemic, Supplement (iron)

Class
* Blood modifier agent
* DG01694  Iron preparation

Classification
* USP drug classification > Electrolytes/Minerals/Metals/Vitamins > Phosphate Binders > Ferric citrate
* Drug groups > Blood modifier agent > DG01694  Iron preparation > DG01859  Ferric citrate
* New drug approvals in Europe [br08329.html] > European public assessment reports (EPAR) authorised medicine

Comment
* Control of serum phosphorus levels and increase in and maintenance of iron stores, leading to reduction in IV iron use in patients with chronic kidney disease on dialysis
* Chemical structure group: DG01859
* Product (DG01859): D09993<JP> D10705<US>

Cross-references
* CAS: 2338-05-8
* PubChem: 254741666
